3-hydroxy-geranylgeranyl diphosphate (cpd15822) in ModelSEED biochemistry

formula C20H35O8P2, charge -3, mass 465.0

BiGG 3hggdp

Formed in:
- Isopentenyldiphosphate + 3-hydroxy-farnesyl diphosphate <=> PPi + 3-hydroxy-geranylgeranyl diphosphate (rxn10523)
Consumed in:
- 3-hydroxy-geranylgeranyl diphosphate + (S)-3-O-geranylgeranylglyceryl phosphate <=> PPi + 2-O-(3'-hydroxy)geranyl-3-O-geranyl-sn-glycerol (rxn10486)